Automatic matches of the figure's words to Homo sapiens gene names (unchecked): SEMA6A, CCND1, BAX, BAK1, BAD, TNF, BCL2, TNFRSF1A, CD40, ARHGEF7, ASCC1, H3P40, NFKB1, RELA, SYT1, GORASP1, WNK1

Caption: Schematic diagram showing the mechanisms of apoptosis triggered by bacterial peptides in cancer cells. (A) Bacterial toxins, secreted by various bacterial strains can cause apoptosis via the mitochondria-dependent pathway by causing cell injury, for example, by cell membrane pore formation. Induction of the intrinsic pathway leads to activation of pro-apoptotic proteins (Bcl-1, Bad, Bax, Bak), which in turn stimulates the release of cytochrome c molecules from the mitochondrial intermembrane space into the cytosol. Cytochrome c, together with Caspase-9 forms a complex called the “apoptosome”, finally stimulating executioner caspases (e.g., Caspase-3) leading to cancer cell apoptosis. (B) Bacterial proteins and peptides can have a modulatory impact on cytokines such as TNF-α, resulting in activation or blockage of NF-κB. With suppression of NF-κB, which stimulates anti-apoptotic proteins Bcl-2 and Bcl-xL, which in turn regulates apoptosis by blocking cytochrome c release, pro-apoptotic Bax and Bak-proteins remain stimulated and apoptosis is induced. (C) Besides stimulating the intrinsic pathway of apoptosis, probiotics are capable of apoptosis induction through stimulation of the extrinsic receptor-dependent pathway. Here, so called cell death receptors, such as TNF-R, bind to natural ligands, whereby initiator Caspase-8 and -10 are activated to cleave further downstream caspases, such as Caspase-3, which in turn induces cell apoptosis [,,,,].
Paper: Bacteria-Mediated Modulatory Strategies for Colorectal Cancer Treatment. Anna-Lena Mueller, et al. Biomedicines. 2022 Apr;10(4):832. PMC9026499, F1
Pathway figure: Bacteria-Mediated Modulatory Strategies for Colorectal Cancer Treatment
